EC 1.14.12 (BRENDA)
KEGG pathways: Aminobenzoate degradation; Chlorocyclohexane and chlorobenzene degradation; Microbial metabolism in diverse environments; Naphthalene degradation; Polycyclic aromatic hydrocarbon degradation
MetaCyc pathways: 3,4-dichlorobenzoate degradation; 3-chlorobenzoate degradation I (via chlorocatechol); 3-chlorobenzoate degradation II (via protocatechuate); 4-toluenesulfonate degradation II; aniline degradation; benzenesulfonate degradation; dibenzo-p-dioxin degradation; dibenzofuran degradation; fluorene degradation I; fluorene degradation II; phthalate degradation (aerobic); tetramethylpyrazine degradation